Glycan: (Gal)2 (Glc)1 (GlcNAc)1 (Neu)1 (Cer)1
KEGG glycan G05489

Properties
- Mass: 938.8 (Cer)
- Composition: (Gal)2 (Glc)1 (GlcNAc)1 (Neu)1 (Cer)1

Cross-references
- CCSD
- GlyTouCan: G90530QY
- JCGGDB: JCGG-STR011704
